Organism: Homo sapiens
Source: UniProt family, family

Members (3):
- AFG3L2, SPG7, YME1L1

Category: AAA ATPase family; Peptidase M41